Rickettsia helvetica infection is associated with microbiome modulation in Ixodes ricinus collected from humans in Serbia
Rickettsia helvetica infection is associated with microbiome modulation in Ixodes ricinus collected from humans in Serbia. Apolline Maitre, et al. Sci Rep. 2022;12:11464. PMC9259644, F6

Partial reconstruction of microbial metabolic pathways in the tick microbiome. Partial reconstruction of methane, nitrogen, arginine and proline, glycine, serine and threonine, glyoxylate and dicarboxylate, purine, pyruvate, glycan biosynthesis and steroid degradation metabolic pathways is displayed. Only metabolic enzymes and pathways with significant differences in relative abundances (p < 0.05) between R. helvetica-positive and pathogen-free I. ricinus ticks are represented. KEGG annotation were included in this analysis. Continuous lines represent direct reactions catalyzed by enzymes. Dashed lines represent reconstruct reactions with shortcuts. Oval boxes represent pathway reconstruction based in KEGG. Enzymes with significant abundance difference are represented in a green rectangle, if they have a higher abundance, and in red, if they have a lower abundance, in R. helvetica-positive compared to pathogen-free samples. Pathway with a significant difference of abundance between pathogen-free and R. helvetica-positive samples are represented in brackets, in green or in red if the abundance is higher or lower with R. helvetica presence. C fixation pwy, Carbon fixation pathways in prokaryotes; Carbamoyl-P, Carbamoyl phosphate; Meth.pwy, Methgyut.pwy; Creatinine pwy, Creatinine pathway; Glyoxy meth, Glyoxylate and dicarboxylate metabolism; Xylene deg, Xylene degradation; G8 Glycane G00008; G9, Glycane G00009; D-diphospate, Dolichyl diphosphate; Protein asp, Protein asparagine; Androstadienedione, Androsta-1,4-diene-3,17-dione; αHydroxyandrostadienedione, 9 alpha-Hydroxyandrosta-1,4-diene-3,17-dione; H-secoandrostatrienedione, 3,4-Hydroxy-9,10-secoandrosta-1,3,5(10)-triene-9,17-dione; H-hexdienoate, 2-Hydroxy-cis-hex-2,4-dienoate; (R)-Lactoylglu, (R)-S-Lactoyl-glutathione; Urate3R, Urate-3-ribonucleoside; 5H-ureido-5C, 5-Hydroxy-2-oxo-4-ureido-2,5-dihydro-1H-imidazole-5-carboxylate.
